EC 5.1.99.6: NAD(P)H-hydrate epimerase (BRENDA)
Reaction: (6R)-6beta-hydroxy-1,4,5,6-tetrahydronicotinamide-adenine dinucleotide = (6S)-6beta-hydroxy-1,4,5,6-tetrahydronicotinamide-adenine dinucleotide
Class: Isomerases > Racemases and epimerases > Acting on other compounds
Synonyms: AIBP, apolipoprotein A-1-binding protein, epimerase-PPOX, NAD(P)HX epimerase, YNL200C
MetaCyc pathways: NADH repair (eukaryotes); NADH repair (prokaryotes); NADPH repair (eukaryotes); NADPH repair (prokaryotes)

Marbaix, A.; Noël, G.; Detroux, A.; Vertommen, D.; Van Schaftingen, E.; Linster, C. Extremely conserved ATP- or ADP-dependent enzymatic system for nicotinamide nucleotide (2011), J. Biol. Chem., 286, 41246-41252.
Organisms: Mus musculus, Saccharomyces cerevisiae
Substrates and products: (R)-NADH-hydrate -> (S)-NADH-hydrate [Mus musculus, Saccharomyces cerevisiae]; (R)-NADPH-hydrate -> (S)-NADPH-hydrate [Saccharomyces cerevisiae]; (R)-NADPH-hydrate -> (S)-NADPH-hydrate (higher catalytic efficiency with (R)-NADPH-hydrate compared to(R)-NADH-hydrate) [Mus musculus]
Activators (+): NaCl does not affect activity up to a concentration of 5 mM [Mus musculus, Saccharomyces cerevisiae]; NH4Cl (stimulatory effect on enzyme activity) [Mus musculus, Saccharomyces cerevisiae]
KM: 0.00033 mM for (R)-NADPH-hydrate (in the presence of 5 mM KCl, at 30°C in 25 mM Tris-HCl, pH 8.0, 2 mM MgCl2, 0.2 mM ATP) [Mus musculus]; 0.0016 mM for (R)-NADH-hydrate (in the presence of 5 mM KCl, at 30°C in 25 mM Tris-HCl, pH 8.0, 2 mM MgCl2, 0.2 mM ATP) [Mus musculus]
kcat: 82 s-1 for (R)-NADH-hydrate (in the presence of 5 mM KCl, at 30°C in 25 mM Tris-HCl, pH 8.0, 2 mM MgCl2, 0.2 mM ATP) [Mus musculus]; 1827 s-1 for (R)-NADPH-hydrate (in the presence of 5 mM KCl, at 30°C in 25 mM Tris-HCl, pH 8.0, 2 mM MgCl2, 0.2 mM ATP) [Mus musculus]
Cloning: expressed in Escherichia coli BL21(DE3) cells [Mus musculus, Saccharomyces cerevisiae]
Purification: Ni2+- or Co2+-charged column chromatography and Q-Sepharose column chromatography [Mus musculus, Saccharomyces cerevisiae]
Names used: AIBP [Mus musculus]; apolipoprotein A-1-binding protein [Mus musculus]; NAD(P)HX epimerase [Mus musculus, Saccharomyces cerevisiae]; YNL200C [Saccharomyces cerevisiae]

Marbaix, A.Y.; Tyteca, D.; Niehaus, T.D.; Hanson, A.D.; Linster, C.L.; Van Schaftingen, E. Occurrence and subcellular distribution of the NAD(P)HX repair system in mammals (2014), Biochem. J., 460, 49-58.
Organisms: Homo sapiens, Mus musculus, Rattus norvegicus
Protein: NAXE (Q8NCW5) (gene Aibp) [Homo sapiens]; Naxe (Q8K4Z3) (gene Aibp) [Mus musculus]; Naxe (B0BNM1) (gene Aibp) [Rattus norvegicus]
Natural substrates and products: (6R)-6beta-hydroxy-1,4,5,6-tetrahydronicotinamide-adenine dinucleotide <=> (6S)-6beta-hydroxy-1,4,5,6-tetrahydronicotinamide-adenine dinucleotide (i.e. NADHX) [Mus musculus, Rattus norvegicus, Homo sapiens]; (6R)-6beta-hydroxy-1,4,5,6-tetrahydronicotinamide-adenine dinucleotide phosphate <=> (6S)-6beta-hydroxy-1,4,5,6-tetrahydronicotinamide-adenine dinucleotide phosphate (i.e. NADPHX) [Mus musculus, Rattus norvegicus, Homo sapiens]
Function: physiological function (hydration of NAD(P)H to NAD(P)HX, which inhibits several dehydrogenases, is corrected by an ATP-dependent dehydratase and an epimerase recently identified as the products of the vertebrate Carkd (carbohydrate kinase domain) and Aibp (apolipoprotein AI-binding protein) genes, respectively) [Mus musculus, Rattus norvegicus, Homo sapiens]
Localisation: cytosol [Mus musculus, Rattus norvegicus, Homo sapiens]; mitochondrion (mainly) [Mus musculus, Rattus norvegicus, Homo sapiens]
Source tissue: liver [Mus musculus, Rattus norvegicus, Homo sapiens]
pH optimum: 7.1 (assay at) [Mus musculus, Rattus norvegicus, Homo sapiens]
Cloning: gene Aibp, expression of GFP-fused or Myc-tagged mAIBP in CHO cells and in HEK-293 cells, in vitro transcription-translation assays, full-length coding sequences of the mouse mAIBP [Mus musculus]
Purification: native AIBP protein from liver by anion exchange chromatography [Rattus norvegicus]
Names used: AIBP [Mus musculus, Rattus norvegicus, Homo sapiens]; NAD(P)HX epimerase [Mus musculus, Rattus norvegicus, Homo sapiens]

Niehaus, T.D.; Richardson, L.G.; Gidda, S.K.; Elbadawi-Sidhu, M.; Meissen, J.K.; Mullen, R.T.; Fiehn, O.; Hanson, A.D. Plants utilize a highly conserved system for repair of NADH and NADPH hydrates (2014), Plant Physiol., 165, 52-61.
Organisms: Arabidopsis thaliana, Zea mays
Protein: PPOX1 (Q9LTX3) [Arabidopsis thaliana]
Natural substrates and products: (6S)-6beta-hydroxy-1,4,5,6-tetrahydronicotinamide-adenine dinucleotide <=> (6R)-6beta-hydroxy-1,4,5,6-tetrahydronicotinamide-adenine dinucleotide (i.e. NADHX) [Zea mays, Arabidopsis thaliana]; (6S)-6beta-hydroxy-1,4,5,6-tetrahydronicotinamide-adenine dinucleotide phosphate <=> (6R)-6beta-hydroxy-1,4,5,6-tetrahydronicotinamide-adenine dinucleotide phosphate (i.e. NADPHX) [Zea mays, Arabidopsis thaliana]
Cofactors: the hydratase is dependent on ATP, but the epimerase ist not [Zea mays, Arabidopsis thaliana]
KM: 0.0006 mM for (6S)-6beta-hydroxy-1,4,5,6-tetrahydronicotinamide-adenine dinucleotide (pH and temperature not specified in the publication) [Arabidopsis thaliana]; 0.00115 mM for (6S)-6beta-hydroxy-1,4,5,6-tetrahydronicotinamide-adenine dinucleotide phosphate (pH and temperature not specified in the publication) [Arabidopsis thaliana]
kcat: 0.26 s-1 for (6S)-6beta-hydroxy-1,4,5,6-tetrahydronicotinamide-adenine dinucleotide phosphate (pH and temperature not specified in the publication) [Arabidopsis thaliana]; 0.38 s-1 for (6S)-6beta-hydroxy-1,4,5,6-tetrahydronicotinamide-adenine dinucleotide (pH and temperature not specified in the publication) [Arabidopsis thaliana]
Function: malfunction (a truncated form of the Arabidopsis epimerase lacking the PPOX domain is also fully active in the interconversion) [Arabidopsis thaliana]; the epimerase homologue is fused to the vitamin B6 salvage enzyme pyridoxine 5'-phosphate oxidase, PPOX. Plant epimerase homologs have an extra C-terminal domain that belongs to the pyridoxine/pyridoxamine phosphate oxidase (PPOX) family [Zea mays, Arabidopsis thaliana]; physiological function (NADH and NADPH undergo spontaneous and enzymatic reactions that produce R and S forms of NAD(P)H hydrates, which are not electron donors and inhibit various dehydrogenases. The highly conserved epimerase repairs the hydrates formed from NADH and NADPH in plants together with a highly conserved dehydratase targeted to multiple compartments) [Zea mays, Arabidopsis thaliana]
Localisation: chloroplast [Zea mays, Arabidopsis thaliana]; cytoplasm [Zea mays, Arabidopsis thaliana]; mitochondrion [Zea mays, Arabidopsis thaliana]
Source tissue: seedling [Arabidopsis thaliana]
Cloning: expression of N-terminally His-tagged enzyme in Escherichia coli [Zea mays, Arabidopsis thaliana]
Purification: recombinant N-terminally His-tagged enzyme from Escherichia coli by nickel affinity chromatography [Zea mays, Arabidopsis thaliana]
Names used: epimerase-PPOX [Zea mays, Arabidopsis thaliana]

Kremer, L.S.; Danhauser, K.; Herebian, D.; Petkovic Ramadza, D.; Piekutowska-Abramczuk, D.; Seibt, A.; Mueller-Felber, W.; Haack, T.B.; Ploski, R.; Lohmeier, K.; Schneider, D.; Klee, D.; Rokicki, D.; Mayatepek, E.; Strom, T.M.; Meitinger, T.; Klopstock, T.; Pronicka, E.; Mayr, J.A.; Baric, I.; Distelmaier, F.; Prokisch, H. NAXE mutations disrupt the cellular NAD(P)HX repair system and cause a lethal neurometabolic disorder of early childhood (2016), Am. J. Hum. Genet., 99, 894-902 .
Organisms: Homo sapiens
Protein: NAXE (Q8NCW5)
Source tissue: fibroblast
Variants: D218V (natural mutation); Lys270del (natural mutation); Q66Stop (natural mutation); Tyr59Stop (natural mutation)
Application: medicine (pathogenic biallelic mutations in NAXE in children from four families lead to (sub-)acute-onset ataxia, cerebellar edema, spinal myelopathy, and skin lesions. Lactate is elevated in cerebrospinal fluid of all affected individuals. Disease onset is during the second year of life and clinical signs as well as episodes of deterioration are triggered by febrile infections. Disease course is rapidly progressive, leading to coma, global brain atrophy, and finally to death in all affected individuals. NAXE levels are undetectable in fibroblasts from affected individuals of two families. These fibroblasts show highly elevated concentrations of the toxic metabolite cyclic-NADHX)
Names used: APOA1BP; NAXE

Niehaus, T.D.; Elbadawi-Sidhu, M.; Huang, L.; Prunetti, L.; Gregory, J.F.; de Crecy-Lagard, V.; Fiehn, O.; Hanson, A.D. Evidence that the metabolite repair enzyme NAD(P)HX epimerase has a moonlighting function (2018), Biosci. Rep., 38, BSR20180223 .
Organisms: Escherichia coli
Protein: nnr (P31806) (bifunctional NAD(P)H-hydrate repair enzyme Nnr, catalyzes both reactions of EC 5.1.99.6 and 4.2.1.136)
Variants: K192A (mutation decreases in vitro epimerase activity by more than 95% but does not affect dehydratase activity, reaction of EC 4.2.1.136. Mutant cells have essentially normal NAD(P)HX dehydratase activity and NAD(P)HX levels. Cells show metabolome changes, particularly in amino acids, which exceed those in cells lacking the entire yjeF gene. Mutant cells also have reduced levels of free (i.e. weakly bound or unbound) pyridoxal 5'-phosphate)
Names used: NnR; YjeF